Pathway: L-leucine biosynthesis
Organism: Bacillus cereus (strain Q1)

Class: Amino-acid biosynthesis

Sub-pathway: L-leucine from 3-methyl-2-oxobutanoate
Step 1 of 4: 2-isopropylmalate synthase, gene leuA (BCQ_1473), UniProt B9IUZ0, EC 2.3.3.13
  3-methyl-2-oxobutanoate + acetyl-CoA + H2O = (2S)-2-isopropylmalate + CoA + H(+) [RHEA:21524]
  Cofactors: Mn(2+)
  Location: Cytoplasm
  Evidence for the pathway: by sequence model
Step 2 of 4: 3-isopropylmalate dehydratase large subunit, gene leuC (BCQ_1475), UniProt B9IUZ2, EC 4.2.1.33
  (2R,3S)-3-isopropylmalate = (2S)-2-isopropylmalate [RHEA:32287]
  Cofactors: [4Fe-4S] cluster
  Evidence for the pathway: by sequence model
Step 2 of 4: 3-isopropylmalate dehydratase small subunit, gene leuD (BCQ_1476), UniProt B9IUZ3, EC 4.2.1.33
  (2R,3S)-3-isopropylmalate = (2S)-2-isopropylmalate [RHEA:32287]
  Function: Catalyzes the isomerization between 2-isopropylmalate and 3-isopropylmalate, via the formation of 2-isopropylmaleate.
  Evidence for the pathway: by sequence model
